Pathway: Prostate Cancer
Organism: Homo sapiens
SIGNOR pathway: SIGNOR-PCView

Prostate cancer (PC) is the most common male tumor. Usually is an indolent disease but about 30% of cases become aggressive; in case of metastatic cancer, about 70-80% of patients respond to androgen-deprivation therapy, but in later stages PC becomes hormone-independent and more aggressive resulting in the second cause of all male cancer deaths. PC is an heterogeneous and complex disease; it could be divided in two categories based on the presence/absence of genomic rearrangements that place proteins of the ETS transcription factor family, frequently ERG, under control of androgen responsive promoter TMPRSS2. Increased expression of ETS factors under control of AR promoter activates transcriptional program that contributes to oncogenesis by upregulating MYC and EZH2 proteins and repressing NKX3.1 ETS fusion proteins are found in 60% of PC, and the fusion-negative category could be divided into several subtype group. The most studied genomic alterations in PC affect : • the androgen receptor (AR) signalling pathway: AR plays a crucial role in the early development of PC and in its progression because of the lead role of androgen receptor transcriptional program in prostate epithelium cells. • PTEN mutations and/or deletions: PTEN is a phosphatase that acts as a tumor suppressor downregulating the PI3K-AKT signaling pathway which is essential for cell cycle progression and cell survival. • loss of function mutation of the tumor suppressor NKX3.1: this is an early event in prostate carcinogenesis. NKX3.1 and AR directly regulate each other in a loop and, together with FOXA1, are important regulators in PC progression. • point mutations in SPOP are common in primary PC. SPOP binds and promotes the degradation of SRC-3, an AR cofactor, whereas SPOP mutants lose this ability, leading to upregulated androgen signaling.

Causal relations, from stimulus to outcome:
1. PDPK1 (3-phosphoinositide-dependent protein kinase 1) destabilizes PDPK1 by phosphorylation at Ser241 (SKQARANsFVGTAQY).
  Evidence (PMID 12177059; in vitro): PDK1 kinase activity is negatively regulated by binding to 14-3-3 through the PDK1 autophosphorylation site Ser-241. PDK1 binds to 14-3-3 in vivo and in vitro through the residues surrounding the autophosphorylation site Ser-241 and that the association is achieved only when Ser-241 has been phosphorylated
2. PDPK1 up-regulates the activity of PDPK1 by phosphorylation at Ser241 (SKQARANsFVGTAQY).
  Evidence (PMID 11481331; Homo sapiens): In terms of the modulation of PDK1 activity by reversible phosphorylation, five pS sites have been identified on PDK1 in vivo, but only one of these sites, Ser-241 in the activation loop of PDK1, is essential for activity. It seems likely that PDK1 autophosphorylates itself on this residue.
  Evidence (PMID 10455013; Homo sapiens): Pdk1 is itself phosphorylated in vivo and whether phosphorylation plays a role in regulating its activity/ phosphorylation of ser-241 is essential for the activity of 3-phosphoinositide-dependent protein kinase-1
3. PDPK1 acts, with unknown effect, on PDPK1 by phosphorylation at Ser410 (GLPQRSGsNIEQYIH), Ser25 (VVLCSCPsPSMVRTQ), Ser396 (SSSSSSHsLSASDTG), Ser393 (MQVSSSSsSHSLSAS).
  Evidence (PMID 10455013; Homo sapiens): 3-phosphoinositide-dependent protein kinase-1 (pdk1) expressed in unstimulated 293 cells was phosphorylated at ser-25, ser-241, ser-393, ser-396 and ser-410 and the level of phosphorylation of each site was unaffected by stimulation with insulin-like growth factor-1. Mutation of ser-241 to ala abolished pdk1 activity, whereas mutation of the other phosphorylation sites individually to ala did not affect pdk1 activity
4. PDPK1 up-regulates the activity of AKT (protein family) by phosphorylation at Thr308 (KDGATMKtFCGTPEY).
  Evidence (PMID 15718470; Homo sapiens): Akt/PKB activation requires the phosphorylation of Thr308 in the activation loop by the phosphoinositide-dependent kinase 1 (PDK1) and Ser473 within the carboxyl-terminal hydrophobic motif by an unknown kinase.
  Evidence (PMID 15743829; Homo sapiens): 3-phosphoinositide-dependent kinase 1 (PDK1) phosphorylates the activation loop of a number of protein serine/threonine kinases of the AGC kinase superfamily, including protein kinase B (PKB; also called Akt),
  Evidence (PMID 10226025; Rattus norvegicus, brain): Protein kinase B (PKB) is activated by phosphorylation of Thr308 and of Ser473. Thr308 is phosphorylated by the 3-phosphoinositide-dependent protein kinase-1 (PDK1) but the identity of the kinase that phosphorylates Ser473 (provisionally termed PDK2) is unknown.
  Evidence (PMID 9512493; Homo sapiens, muscle, skeletal muscle, myotube): The activation of PKBbeta and PKBamma by PDK11 was accompanied by the phosphorylation of the residues equivalent to Thr308 in PKBalpha, namely Thr309 (PKBbeta) and Thr305 (PKBgamma)
  Evidence (PMID 12808134; Mus musculus): Akt1 and akt2 are phosphorylated and activated by the protein kinase pdk1 at thr-308 or thr-309, respectively, in the activation t-loop, and further activation occurs through phosphorylation at ser-473 or ser-474, respectively. In this paper, we demonstrate that this is indeed the case, and report the purification and initial characterization of a 3 phosphoinositide-dependent protein kinase, pdk1, which activates pkb by phosphorylating it at thr308. Akt is directly phosphorylated and activated by pdk1. Akt/pkb activation requires the phosphorylation of thr308 in the activation loop by the phosphoinositide-dependent kinase 1 (pdk1).
5. PDPK1 up-regulates AKT (protein family) by phosphorylation.
  Evidence (PMID 21798082; Homo sapiens): Positive feedback involves mtorc2, which phosphorylates akt at serine 473, a phosphorylation required for maximum activation of akt in addition to phosphorylation at threonine 308 by pdk1.
6. SPOP (Speckle-type POZ protein) destabilizes NCOA3 by binding.
  Evidence (PMID 24239470; Homo sapiens): Mutations in SPOP represent the most common point mutations in primary prostate cancer,with recurrent mutations in SPOP in 6% to 15% of multiple independent cohorts. Wild-type SPOP will bind and promote the degradation of SRC-3,whereas prostate cancer–derived SPOP mutants lose this ability,leading to increased androgen signaling in certain model systems.
  Evidence (PMID 25278611; Homo sapiens, HEK-293 cell): Here, we analyzed changes in the ubiquitin landscape induced by prostate cancer-associated mutations of SPOP, an E3 ubiquitin ligase substrate-binding protein. SPOP mutants impaired ubiquitylation of a subset of proteins in a dominant-negative fashion. Of these, DEK and TRIM24 emerged as effector substrates consistently up-regulated by SPOP mutants. Up-regulation of DEK, TRIM24 and NCOA3 is a feature of prostate cancer SPOP mutations.
7. MYC (Myc proto-oncogene protein) up-regulates Proliferation (phenotype) (indirect).
  Evidence (PMID 7882978; Mus musculus, lens fiber): These observations indicate that continued late-stage expression of L-myc affected differentiation processes directly, rather than indirectly through deregulated growth control, whereas constitutive c-myc expression inhibited proliferative arrest, but did not appear to disturb differentiation.
  Evidence (PMID 21408055; Homo sapiens, skeletal muscle): We have demonstrated that following muscle damage, phosphorylated STAT3 (p-STAT3) in SCs increases early (within one hour), inducing downstream target genes (i.e. GP130 and SOCS3), which further regulate the increase in STAT3 production and response (as induced via IL-6), leading to increased cMyc expression, which drives cell proliferation
  Evidence (PMID 9552384; Homo sapiens): C-myc has emerged as one of the central regulators of mammalian cell proliferation.
8. FOXA1 (Hepatocyte nuclear factor 3-alpha) represses the expression of AR by transcriptional regulation.
  Evidence (PMID 24875621; Homo sapiens): FOXA1 directly inhibits AR expression and thus the transcription of its target genes. FOXA1 inhibits AR gene expression in prostate cancer. oss of FOXA1 may lead to androgen-independent AR signaling and thus castration-resistant prostate cancer progression. Indeed, we have recently reported that FOXA1 is downregulated in CRPC
9. NCOA2 (Nuclear receptor coactivator 2) up-regulates the activity of AR by binding.
  Evidence (PMID 24239470; Homo sapiens): The NCOA2 gene encodes a transcriptional coactivator (SRC-2) that modulates gene expression by hormone receptors, including AR. NCOA2 is both amplified and rarely mutated in prostate cancers, with higher NCOA2 levels resulting in increased androgen signaling readout. Furthermore, as mentioned previously, SRC-3, a close homolog encoded by NCOA3, is a substrate of SPOP whose protein levels are increased by SPOP mutation, potentially linking these common point mutations to the androgen axis
10. NCOA2 up-regulates PPARG by binding.
  Evidence (PMID 18584035; Homo sapiens): Collectively, our data provide the first evidence that erbeta-deficiency protects against diet-induced ir and glucose intolerance which involves an augmented ppargamma signaling in adipose tissue. Moreover, our data suggest that the coactivators src1 and tif2 are involved in this interaction.
11. AR (Androgen receptor) up-regulates Proliferation (phenotype) (indirect).
  Evidence (PMID 15861399; Homo sapiens): AR homodimers recruit a panoply of factors including coactivators and mediator proteins whose enzymatic activities promote chromatin remodeling and transcriptional regulation of target genes leading to cell differentiation, survival, and proliferation
12. AR up-regulates the activity of AR by binding.
  Evidence (PMID 15861399; Homo sapiens): The unliganded AR resides predominately in the cytoplasm as a heteromeric complex with hsp90 and other chaperone proteins. These chaperone proteins maintain AR in a form that is receptive to ligand binding. Regulation of gene expression by androgen-activated AR occurs through receptor nuclear translocation, dimerization, and binding to androgen response elements (AREs) in the DNA of target genes.
13. AR increases the expression of NKX3-1 by transcriptional regulation.
  Evidence (PMID 16697957; Homo sapiens): Whereas androgen receptor (AR) positively regulates NKX3.1 expression, NKX3.1 negatively modulates AR transcription and consequently the AR-associated signaling events.
14. AR up-regulates Differentiation (phenotype) (indirect).
  Evidence (PMID 15861399; Homo sapiens): AR homodimers recruit a panoply of factors including coactivators and mediator proteins whose enzymatic activities promote chromatin remodeling and transcriptional regulation of target genes leading to cell differentiation, survival, and proliferation
15. AR up-regulates Survival (phenotype) (indirect).
  Evidence (PMID 15861399; Homo sapiens): AR homodimers recruit a panoply of factors including coactivators and mediator proteins whose enzymatic activities promote chromatin remodeling and transcriptional regulation of target genes leading to cell differentiation, survival, and proliferation
16. AR increases the expression of UBE2C by transcriptional regulation.
  Evidence (PMID 19632176; Homo sapiens): The evolution of prostate cancer from an androgen-dependent state (ADPCa) to one that is androgen-independent (AIPCa) marks its lethal progression. The androgen receptor (AR) is essential in both, though its function in AIPCa is poorly understood. We have defined the direct AR-dependent target genes in both AIPCa and ADPCa by generating AR-dependent gene expression profiles and AR cistromes. In contrast to ADPCa, AR selectively up-regulates M-phase cell cycle genes in AIPCa including UBE2C, a gene that inactivates the M-phase checkpoint.
17. PPARG (Peroxisome proliferator-activated receptor gamma) down-regulates the activity of PTEN.
  Evidence (PMID 23128507; Homo sapiens; PAX8-PPARγ fusion protein): The PAX8-PPARγ rearrangement leads to strong induction of the PPARγ protein and the consequent abrogation of the normal PPARγ function. PPARγ overexpression abolishes the PTEN-inhibitory effect on immunoactive AKT, which in turn induces the PI3K signaling pathway.
18. PPARG down-regulates HDAC1 by relocalization.
  Evidence (PMID 16431920; Homo sapiens): These data suggest that c/ebp beta activates a single unified pathway of adipogenesis involving its stimulation of ppargamma expression, which then activates c/ebp alpha expression by dislodging hdac1 from the promoter for degradation in the proteasome
19. AKT (protein family: AKT1, AKT2, AKT3) up-regulates Proliferation (phenotype) (indirect).
  Evidence (PMID 24743741; Homo sapiens): Activation of PDGFRα stimulates proliferation of PDGFRα(+) cells through PI3K-Akt and MEK2-MAPK signaling pathways, and aberrant accumulation of PDGFRα(+) cells was conspicuous in muscles of patients with both genetic and non-genetic muscle diseases.
  Evidence (PMID 16982699; Mus musculus): Protein kinase B (PKB/Akt) is an important modulator of insulin signaling, cell proliferation, and survival. Using small interfering RNA duplexes in nontransformed mammalian cells, we show that only Akt1 is essential for cell proliferation
20. AKT (protein family) down-regulates the activity of AR by phosphorylation at Ser792 (CVRMRHLsQEFGWLQ).
  Evidence (PMID 11404460; Chlorocebus aethiops, COS-1 cell): Akt suppresses androgen-induced apoptosis by phosphorylating and inhibiting androgen receptor. Here, we demonstrate that akt phosphorylates the androgen receptor (ar) at ser-210 and ser-790
21. AKT (protein family) down-regulates AR by phosphorylation at Ser215 (SGRAREAsGAPTSSK).
  Evidence (PMID 17470458; Homo sapiens, neuron): The work presented here is the first demonstration that phosphorylation at s215 and s792 by akt regulates ligand binding, and the subcellular distribution of the receptor
22. AKT (protein family) up-regulates the activity of MDM2 by phosphorylation at Ser188 (RKRHKSDsISLSFDE), Ser186 (RQRKRHKsDSISLSF), Ser166 (SSRRRAIsETEENSD).
  Evidence (PMID 15169778; Homo sapiens): Stabilization of mdm2 via decreased ubiquitination is mediated by protein kinase b/akt-dependent phosphorylationhere we show that pkb inhibits mdm2 self-ubiquitination via phosphorylation of mdm2 on ser(166) and ser(188)
  Evidence (PMID 11504915; Homo sapiens): Mitogen-induced activation of phosphatidylinositol 3-kinase (pi3-kinase) and its downstream target, the akt/pkb serine-threonine kinase, results in phosphorylation of mdm2 on serine 166 and serine 186. Phosphorylation on these sites is necessary for translocation of mdm2 from the cytoplasm into the nucleus.Both akt expression and serum treatment induced phosphorylation of mdm2 at ser186.
  Evidence (PMID 15169778; Homo sapiens): Stabilization of mdm2 via decreased ubiquitination is mediated by protein kinase b/akt-dependent phosphorylation.
23. AKT (protein family) up-regulates Survival (phenotype) (indirect).
  Evidence (PMID 16288293; Homo sapiens): Akt promotes both cell growth and cell survival by inactivating its downstream substrates including GSK3, BAD, FOXO and TSC2.
  Evidence (PMID 15526160; Homo sapiens, mast cell): c-Kit promotes survival via PI3-kinase-dependent activation of Akt and phosphorylation of Bad, a pro-apoptotic molecule, at S136 in vivo.
24. AKT (protein family) down-regulates the activity of EZH2 by phosphorylation at Ser21 (CWRKRVKsEYMRLRQ).
  Evidence (PMID 16224021; Homo sapiens): Enhancer of zeste homolog 2 (ezh2) is a methyltransferase that plays an important role in many biological processes through its ability to trimethylate lysine 27 in histone h3. Here, we show that akt phosphorylates ezh2 at serine 21 and suppresses its methyltransferase activity by impeding ezh2 binding to histone h3
25. UBE2C (Ubiquitin-conjugating enzyme E2 C) down-regulates Mitotic_checkpoint (phenotype) (indirect).
  Evidence (PMID 19632176; Homo sapiens): The evolution of prostate cancer from an androgen-dependent state (ADPCa) to one that is androgen-independent (AIPCa) marks its lethal progression. The androgen receptor (AR) is essential in both, though its function in AIPCa is poorly understood. We have defined the direct AR-dependent target genes in both AIPCa and ADPCa by generating AR-dependent gene expression profiles and AR cistromes. In contrast to ADPCa, AR selectively up-regulates M-phase cell cycle genes in AIPCa including UBE2C, a gene that inactivates the M-phase checkpoint.
26. PTEN (Phosphatidylinositol 3,4,5-trisphosphate 3-phosphatase and dual-specificity protein phosphatase PTEN) down-regulates the activity of AKT (protein family) (indirect).
  Evidence (PMID 19903340; Homo sapiens, DU-145 cell): PTEN-mediated suppression of the PI3K/AKT pathway is well established, accumulating evidence suggests that nuclear PTEN also plays a critical role in tumor suppression
  Evidence (PMID 20596030; Homo sapiens, leukemia cell): Exposure of eol-1r cells to imatinib failed to dephosphorylate akt, erk and stat5, although pdgfralpha was effectively inactivated. The forced expression of pten negatively regulated these signal pathways and sensitized eol-1r cells to imatinib.
27. PTEN up-regulates the activity of AR by dephosphorylation at Ser83 (QQQQQETsPRQQQQQ) (indirect).
  Evidence (PMID 24480624; Homo sapiens): Furthermore, PTEN depletion increased AR protein instability, and this effect was further enhanced by p300 silencing in LAPC4 cells . Our data demonstrate that loss of PTEN increases AR phosphorylation at Ser81 and that Ser81 phosphorylation acts as a molecular beacon that is required for the binding of p300, a key event that subsequently leads to AR acetylation, inhibition of AR ubiquitination and AR stabilization (XREF_FIG).
28. PTEN stabilizes NKX3-1 by dephosphorylation at Thr179 (FQNRRYKtKRKQLSS).
  Evidence (PMID 31213464; Homo sapiens): Loss of PTEN Accelerates NKX3.1 Degradation to Promote Prostate Cancer Progression. PTEN was also able to dephosphorylate NKX3.1 at threonine 179, a target of protein kinase C, but not threonine residues 89 and 93, targeted by casein kinase 2 .
29. PTEN up-regulates the activity of PTEN by dephosphorylation at Thr382 (DHYRYSDtTDSDPEN), Ser380 (EPDHYRYsDTTDSDP), Thr383 (HYRYSDTtDSDPENE).
  Evidence (PMID 22413754; Homo sapiens): Overall, our results suggest that PTEN autodephosphorylation may be a critical event in this process; thus a major protein substrate for PTEN may be PTEN itself. Various studies have demonstrated that PTEN is itself a phosphoprotein, and that the major sites of phosphorylation are found in an acidic stretch (DHYRYSDTTDSDPENE) near the C-terminus [1]. This prompted us to consider whether PTEN may autodephosphorylate these sites
30. PTEN down-regulates the activity of PIK3CA (indirect).
  Evidence (PMID 18794881; Homo sapiens): The pten tumour suppressor is a lipid and protein phosphatase that inhibits phosphoinositide 3-kinase (pi3k)-dependent by dephosphorylating phosphatidylinositol 3,4,5-trisphosphate (ptdinsp(3)).
31. MDM2 (E3 ubiquitin-protein ligase Mdm2) destabilizes PPARG by ubiquitination.
  Evidence (PMID 26718225; Homo sapiens, SW-480 cell): Here, we found that nuclear EGFR induced phosphorylation of PPARγ at Tyr-74 leading to PPARγ ubiquitination and degradation by mouse double minute 2 (MDM2) ubiquitin ligase.
32. MDM2 destabilizes HDAC1 by ubiquitination at Lys74 (YHSDDYIkFLRSIRP).
  Evidence (PMID 26832969; Homo sapiens): MDM2 induces ubiquitination of HDAC1 in VSMCs. Under calcification inducing conditions, proteasomal degradation of HDAC1 precedes VC and it is mediated by MDM2 E3 ubiquitin ligase that initiates HDAC1 K74 ubiquitination.
33. MDM2 destabilizes TP53 by ubiquitination.
  Evidence (PMID 10935507; Homo sapiens): Many posttranslational modifications of p53, such as phosphorylation, dephosphorylation, acetylation and ribosylation, have been shown to occur following cellular stress. Some of these modifications may activate the p53 protein, interfere with MDM2 binding and/or dictate cellular localization of p53.
  Evidence (PMID 22337874; Homo sapiens): The E3 ubiquitin ligase, MDM2, uses a dual-site mechanism to ubiquitinate and degrade the tumor suppressor protein p53, involving interactions with the N-terminal hydrophobic pocket and the acidic domain of MDM2.
  Evidence (PMID 23150757; Homo sapiens): Dual Roles of MDM2 in the Regulation of p53: Ubiquitination Dependent and Ubiquitination Independent Mechanisms of MDM2 Repression of p53 Activity
34. EZH2 (Histone-lysine N-methyltransferase EZH2) up-regulates the activity of AR by binding.
  Evidence (PMID 23239736; Homo sapiens): This study demonstrates that phosphorylation of EZH2 at Ser21, mediated directly or indirectly by the PI3K-Akt pathway, can switch its function from a Polycomb repressor to a transcriptional coactivator of AR (and potentially other factors).
35. NKX3-1 (Homeobox protein Nkx-3.1) represses the expression of AR by transcriptional regulation.
  Evidence (PMID 16697957; Homo sapiens): Whereas androgen receptor (AR) positively regulates NKX3.1 expression, NKX3.1 negatively modulates AR transcription and consequently the AR-associated signaling events.
36. NKX3-1 down-regulates the activity of AKT (protein family).
  Evidence (PMID 16697957; Homo sapiens): NKX3.1 negatively regulates AKT activity in an AR-dependent manner
37. NKX3-1 down-regulates the activity of HDAC1 by binding.
  Evidence (PMID 16697957; Homo sapiens): NKX3.1 also binds HDAC1 and releases p53 from p53-MDM2-HDAC1 complex, promoting p53 acetylation and activity.
38. NKX3-1 stabilizes TP53 (indirect).
  Evidence (PMID 16697957; Homo sapiens): NKX3.1 stabilizes p53.NKX3.1 can physically associate with HDAC1 and promotes p53 acetylation by recruiting HDAC1 from p53-MDM2-HDAC1 complex
39. TP53 (Cellular tumor antigen p53) down-regulates Proliferation (phenotype) (indirect).
  Evidence (PMID 7667317; Homo sapiens, fibroblast): P53 controls both the G2/M and the G1 cell cycle checkpoints and mediates reversible growth arrest in human fibroblasts
40. TP53 increases the expression of MDM2 by transcriptional regulation (indirect).
  Evidence (PMID 7958853; Mus musculus): The p53 tumor suppressor protein trans-activates mdm2 itself, which is therefore considered a component of a p53 negative feedback loop.
41. PIK3CA (Phosphatidylinositol 4,5-bisphosphate 3-kinase catalytic subunit alpha isoform) up-regulates the activity of AKT (protein family) (indirect).
  Evidence (PMID 19573809; Homo sapiens, breast cancer cell): However, here we show through phosphoprotein profiling and functional genomic studies that many PIK3CA mutant cancer cell lines and human breast tumors exhibit only minimal AKT activation and a diminished reliance on AKT for anchorage-independent growth
42. PIK3CA up-regulates the activity of AKT (protein family) by phosphorylation.
  Evidence (PMID 12167717; Homo sapiens): PKB induction requires phosphorylation of two critical residues, threonine 308 in the activation loop and serine 473 near the carboxyl terminus. Membrane localization of PKB was found to be a primary determinant of serine 473 phosphorylation. PI3K activity was equally important for promoting phosphorylation of serine 473,
43. PIK3CA up-regulates Survival (phenotype) (indirect).
  Evidence (PMID 14665640; Chlorocebus aethiops, COS cell): Signal transduction pathways triggered by Tie2 have been extensively examined. Tyr-1101of Tie2 directly associates in a phosphotyrosine (pTyr)-dependent manner with the p85 regulatory subunit of phosphatidylinositol (PI) 3-kinase, which in turn activate PI 3-kinase, leading to cell motility and survival

Genes: AKT1, AKT2, AKT3, AR, B2Y833, EZH2, FOXA1, HDAC1, MDM2, MYC, NCOA2, NCOA3, NKX3-1, PDPK1, PIK3CA, PPARG, PTEN, SPOP, SRD5A1, TP53, UBE2C